# References for The Peptide-based MacroMolecular Carrier (PbMMC) Family (TC 2.B.145)

Pérez-Pérez, M., A. Fuertes, and J. Montenegro. (2025). Synthetic peptide scaffolds as ion channels and molecular carriers. Curr Opin Chem Biol 84: 102563.